Ligand: BIIE0246
Type: synthetic organic

Targets:
- Y2 receptor [Npy2r] (antagonist; pKi 8.0; rat; PMID 11408607)
- Y2 receptor [NPY2R] (antagonist, selective; pIC50 8.5; human; PMID 10611450)